epichloecyclins biosynthetic gene cluster (FunBGCs FBGC00495)

Organism: Epichloe festucae Fl1
Core enzymes: RiPP PP

Genes, in cluster order
- gigM (C2857_001057; QPH04223.1; 422 aa, +): methyltransferase GigM
- kexB (C2857_001058; QPH04224.1; 742 aa, -): kexin protease KexB
- gigA (C2857_001058; QPH04224.1; 131 aa, -): epichloecyclin proprotein GigA
- gigY (C2857_001062; QPH04226.1; 281 aa, +): DUF3328 protein GigY
- gigB (C2857_001063; QPH04227.1; 169 aa, -): hypothetical protein GigB

References: PMID 34581394, doi:10.1039/d1np00048a